A human disease entry

## Genes
  ABCC9 (ATP binding cassette subfamily C member 9)

Name of this disease: Intellectual disability and myopathy syndrome
KEGG disease H02924
Category: Congenital malformation

Intellectual disability and myopathy syndrome (IDMYS) is a novel syndrome characterized by mild intellectual disability, a characteristic face, myopathy, and cerebral white matter hyperintensity. It has been reported that  loss-of-function mutations in ABCC9 cause this syndrome. ABCC9 encodes a subunit of ATP-sensitive potassium channels.

## Classification
  Human diseases in ICD-11 classification > 20 Developmental anomalies > LD90  Conditions with disorders of intellectual development as a relevant clinical feature

## Cross-references
  ICD-11: LD90.Y
  OMIM: 619719

## References
  Smeland MF et al. ABCC9-related Intellectual disability Myopathy Syndrome is a K(ATP) channelopathy with loss-of-function mutations in ABCC9. Nat Commun 10:4457 (2019) doi:10.1038/s41467-019-12428-7
